hsa-miR-1288-3p
Mus musculus, miRTarBase

Content: experimentally tested microRNA to target interactions; genes are those of the organism named

Weak evidence from HITS-CLIP聽, PMID 24038734 (1):
Map4
